ALOX5AP: innate immunity interactions
Curated in InnateDB. Organism: Homo sapiens.

- CEBPA physically associates with the ALOX5AP (FLAP) promoter (physical association; ALOX5AP DNA). electrophoretic mobility supershift assay, monocyte, peripheral blood, PMID 12571239
- CEBPD physically associates with the ALOX5AP (FLAP) promoter (physical association; ALOX5AP DNA). electrophoretic mobility supershift assay, monocyte, peripheral blood, PMID 12571239
- CEBPE physically associates with the ALOX5AP (FLAP) promoter (physical association; ALOX5AP DNA). electrophoretic mobility supershift assay, monocyte, peripheral blood, PMID 12571239